A human signalling or metabolic network element (an asterisk marks a variant)

Definition:
GCM2* // PTH

Steps:
1) GCM2* has lost its interaction with PTH.

Variants:
  9247v1 (GCM2*)  GCM2 inactivating mutation

Genes:
  GCM2; glial cells missing homolog 2 (GeneID 9247)
  PTH; parathyroid hormone (GeneID 5741)

The network described above: Mutation-inactivated GCM2 to transcription
KEGG network element N00295, Homo sapiens
Type: Variant

Network maps:
  CaSR-PTH signaling (nt06318)

Diseases:
  Hypoparathyroidism (H01862)

References:
  Sticht H and Hashemolhosseini S. A common structural mechanism underlying GCMB mutations that cause hypoparathyroidism. Med Hypotheses 67:482-7 (2006) PMID:16697534
  Bowl MR et al. Identification and characterization of novel parathyroid-specific transcription factor Glial Cells Missing Homolog B (GCMB) mutations in eight families with autosomal recessive hypoparathyroidism. Hum Mol Genet 19:2028-38 (2010) PMID:20190276
